RHEA:63440: 3-phospho-D-glycerate guanylyltransferase

Enzyme classification: EC 2.7.7.106, 3-phospho-D-glycerate guanylyltransferase
Equation: (2R)-3-phosphoglycerate + GTP + H(+) = 3-[(R)-glyceryl]-diphospho-5'-guanosine + diphosphate
Participants:
- (2R)-3-phosphoglycerate [3-phosphonato-D-glycerate(3−)]: CHEBI:58272; formula C3H4O7P, charge -3; SMILES O=C([O-])[C@H](O)COP(=O)([O-])[O-]
- GTP [GTP(4−)]: CHEBI:37565; formula C10H12N5O14P3, charge -4; SMILES Nc1nc2c(ncn2[C@@H]2O[C@H](COP(=O)([O-])OP(=O)([O-])OP(=O)([O-])[O-])[C@@H](O)[C@H]2O)c(=O)[nH]1
- H(+) [hydron]: CHEBI:15378; formula H, charge 1; SMILES [H+]
- 3-[(R)-glyceryl]-diphospho-5'-guanosine [3-[(R)-glyceryl]-diphospho-5'-guanosine(3−)]: CHEBI:147306; formula C13H16N5O14P2, charge -3; SMILES Nc1nc2c(ncn2[C@@H]2O[C@H](COP(=O)([O-])OP(=O)([O-])OC[C@@H](O)C(=O)[O-])[C@@H](O)[C@H]2O)c(=O)[nH]1
- diphosphate [diphosphate(3−)]: CHEBI:33019; formula HO7P2, charge -3; SMILES O=P([O-])([O-])OP(=O)([O-])O
Reaction SMILES (left to right): O=C([O-])[C@H](O)COP(=O)([O-])[O-].NC1=NC2=C(N=CN2[C@@H]2O[C@H](COP(=O)([O-])OP(=O)([O-])OP(=O)([O-])[O-])[C@@H](O)[C@H]2O)C(=O)N1.[H+]>>NC1=NC2=C(/N=C\N2[C@@H]2O[C@H](COP(=O)([O-])OP(=O)([O-])OC[C@@H](O)C(=O)[O-])[C@@H](O)[C@H]2O)C(=O)N1.O=P([O-])([O-])OP(=O)([O-])O
Status: approved, chemically balanced.
Cross-references: MetaCyc RXN-21091

Enzymes curated in Swiss-Prot (4 proteins, 4 organisms):
- Mycetohabitans rhizoxinica (strain DSM 19002 / CIP 109453 / HKI 454) (Paraburkholderia rhizoxinica): cofC, 3-phospho-D-glycerate guanylyltransferase (E5ASS2; physiological direction left-to-right; experimental; PMID:31469543)
- Afipia carboxidovorans (strain ATCC 49405 / DSM 1227 / KCTC 32145 / OM5) (Oligotropha carboxidovorans): fbiD, 3-phospho-D-glycerate guanylyltransferase (B6JBS5; by sequence model)
- Colwellia psychrerythraea (strain 34H / ATCC BAA-681) (Vibrio psychroerythus): fbiD, 3-phospho-D-glycerate guanylyltransferase (Q47WW8; by sequence model)
- Phenylobacterium zucineum (strain HLK1): fbiD, 3-phospho-D-glycerate guanylyltransferase (B4RGP0; by sequence model)

Literature: PMID:31469543
